Pathway figure: Hepatic ethanol metabolism
Paper: Fructose: It’s “Alcohol Without the Buzz”. Robert H. Lustig. Adv Nutr. 2013 Mar;4(2):226-235. PMC3649103, F2
Possible Homo sapiens genes, matched automatically to the figure's text: IRS1, ATIC, FAS, LPL, TG

Caption: Hepatic ethanol metabolism. Of an ingested load, 80% reaches the liver. Ethanol induces the following: 1) de novo lipogenesis and dyslipidemia; 2) c-jun N-terminal kinase (JNK1) activation, which serine phosphorylates hepatic insulin receptor substrate 1 (IRS-1), rendering it inactive and contributing to hepatic insulin resistance, which promotes hyperinsulinemia and influences substrate deposition into fat; 3) hepatic lipid droplet formation, leading to steatosis; and 4) stimulation of the reward pathway, promoting continuous consumption. ACC, acetyl CoA carboxylase; ACL, ATP citrate lyase; ACSS2, acyl-CoA synthetase short-chain family member 2; ApoB, apolipoprotein B; FAS, fatty acid synthase; IR, insulin resistance; IRS-1, insulin receptor substrate 1; LPL, lipoprotein lipase; MTP, microsomal transfer protein; PGC-PI3K, phosphatidylinositol 3-kinase; PKCɛ, protein kinase C-ɛ SREBP-1c, sterol regulatory element binding protein 1c. Reproduced from () with permission.
